10 reactions in ModelSEED biochemistry, ordered through shared intermediates.

1. 7 Isopentenyldiphosphate + Farnesyldiphosphate => 7 PPi + all trans Decaprenyl diphosphate
  (2E,6E)-farnesyl-diphosphate:isopentenyl-diphosphate farnesyltranstransferase (adding 7 isopentenyl units), rxn10785; EC 2.5.1.91
2. 7 Isopentenyldiphosphate + Farnesyldiphosphate => 7 PPi + all-trans-Decaprenyl diphosphate
  (2E,6E)-farnesyl-diphosphate:isopentenyl-diphosphate farnesyltranstransferase (adding 7 isopentenyl units), rxn39932; EC 2.5.1.91
3. 4-Hydroxybenzoate + all-trans-Decaprenyl diphosphate => PPi + 3-decaprenyl-4-hydroxybenzoate
  4-hydroxybenzoate decaprenyltransferase, rxn21734; EC 2.5.1.39
4. NADPH + O2 + H+ + 3-decaprenyl-4-hydroxybenzoate => H2O + NADP + 3,4-dihydroxy-5-all-trans-decaprenylbenzoate
  RXN-9279.c, rxn25476; EC 1.14.13.-
5. S-Adenosyl-L-methionine + 3,4-dihydroxy-5-all-trans-decaprenylbenzoate <=> S-Adenosyl-homocysteine + H+ + 3-(3,7,11,15,19,23-decamethyltetracosa-2,6,10,14,18,22-hexaenyl) -4-hydroxy-5-methoxy-benzoic acid
  3-decaprenyl-4,5-dihydroxybenzoate methyltransferase, rxn22115; EC 2.1.1.114
6. H+ + 3-(3,7,11,15,19,23-decamethyltetracosa-2,6,10,14,18,22-hexaenyl) -4-hydroxy-5-methoxy-benzoic acid => CO2 + 2-methoxy-6-(all-trans-decaprenyl)phenol
  RXN-9285.c, rxn25481; EC 4.1.1.-
7. NADPH + O2 + H+ + 2-methoxy-6-(all-trans-decaprenyl)phenol => H2O + NADP + 2-methoxy-6-all trans-decaprenyl-2-methoxy-1,4-benzoquinol
  RXN-9234.c, rxn25463; EC 1.14.13.-
8. S-Adenosyl-L-methionine + 2-methoxy-6-all trans-decaprenyl-2-methoxy-1,4-benzoquinol <=> S-Adenosyl-homocysteine + H+ + 6-methoxy-3-methyl-2-all-trans-decaprenyl-1,4-benzoquinol
  RXN-9235.c, rxn22110; EC 2.1.1.201
9. O2 + 6-methoxy-3-methyl-2-all-trans-decaprenyl-1,4-benzoquinol + Donor-H2 <=> H2O + Acceptor + 3-demethylubiquinol-10
  RXN-9236.c, rxn25464; EC 1.14.-.-
10. S-Adenosyl-L-methionine + 3-demethylubiquinol-10 <=> S-Adenosyl-homocysteine + H+ + ubiquinol(10)
  3-demethylubiquinone-10 3-O-methyltransferase, rxn22120; EC 2.1.1.64

The MetaCyc pathway above is ubiquinol-10 biosynthesis (eukaryotic).
Classes: Ubiquinol Biosynthesis; Quinol and Quinone Biosynthesis; Cofactor, Prosthetic Group, Electron Carrier, and Vitamin Biosynthesis
Contains: all-trans-decaprenyl diphosphate biosynthesis